DegSU two-component signal transduction system

Organism: Bacillus subtilis 168
Source: BsubCyc 2.6

Steps:
1. ATP [cytosol] + degS (BSU35500) product [cell envelope (sensu Gram-positive Bacteria)] => ADP [cytosol] + degS (BSU35500) product [cell envelope (sensu Gram-positive Bacteria)] (RXN8J2-32)
   no enzyme is linked to this step in the database
2. degS (BSU35500) product [cell envelope (sensu Gram-positive Bacteria)] + degU (BSU35490) product [cytosol] => degS (BSU35500) product [cell envelope (sensu Gram-positive Bacteria)] + degU (BSU35490) product [cytosol] (RXN8J2-33)
   no enzyme is linked to this step in the database

Genes (2): degS, degU

Identifier: PWY8J2-14
Pathway class: Signal transduction pathways
